Pathway figure: An Eggplant Recombinant Inbred Population Allows the Discovery of Metabolic QTLs Controlling Fruit Nutritional Quality
Paper: An Eggplant Recombinant Inbred Population Allows the Discovery of Metabolic QTLs Controlling Fruit Nutritional Quality. Maria Sulli, et al. Front Plant Sci. 2021;12:638195. PMC8166230, F4

Caption: Biosynthetic pathway of flavonoids. Levels of detectable metabolites are expressed as fold/ISTD (Internal Standard: formononetin) in parental lines “67/3” (male) and “305E40” (female) and the F1 progeny. ND, not detectable. Metabolites marked in red have been identified by the untargeted analysis, in blue by the targeted one.
